A drug group

Class:
  Gastrointestinal agent
  DG01975  Agents for peptic ulcer
  DG02008  Gastric mucosal protectant

Name of this drug group: Ecabet
KEGG drug group DG01869

Members:
  D07885  Ecabet (INN)
  D01991  Ecabet sodium hydrate (JP18)  <JP>
